A KEGG ortholog group

## Functional classification
  KEGG Orthology (KO) > Brite Hierarchies > Protein families: genetic information processing > Ribosome biogenesis
  KEGG Orthology (KO) > Brite Hierarchies > RNA family > Non-coding RNAs
  Ribosome biogenesis > Related small nucleolar RNAs > Box C/D snoRNAs > SnoRNAs involved in processing reactions
  Non-coding RNAs > Small non-coding RNA > Small nucleolar RNA

The ortholog described above: small nucleolar RNA SNORD14
KEGG ortholog K14865
Symbol: SNORD14, U14, SNR128

## Genes in model organisms
  Homo sapiens (human): SNORD14A, SNORD14B, SNORD14C, SNORD14D, SNORD14E
  Mus musculus (house mouse): Snord14a, Snord14d, Snord14e, Snord14c
  Drosophila melanogaster (fruit fly): Dmel_CR32875, Dmel_CR32876
  Caenorhabditis elegans (nematode): Y39A3CL.11
  Saccharomyces cerevisiae (budding yeast): SNR128
  Arabidopsis thaliana (thale cress): AT4G39361, AT4G39363, AT4G39364, AT4G39366
  Rattus norvegicus (rat): Snord14d, Snord14a

## References
  Kiss-Laszlo Z et al. Site-specific ribose methylation of preribosomal RNA: a novel function for small nucleolar RNAs. Cell 85:1077-88 (1996) PMID:8674114
  Kenmochi N et al. U14 snoRNAs are encoded in introns of human ribosomal protein S13 gene. Biochem Biophys Res Commun 228:371-4 (1996) PMID:8920921
